Ortholog: tRNA (cytidine32/uridine32-2'-O)-methyltransferase
KEGG ortholog K15396
Symbol: trmJ
EC: 2.1.1.200

Functional classification:
- KEGG Orthology (KO) > Brite Hierarchies > Protein families: genetic information processing > Transfer RNA biogenesis
- Enzymes > 2. Transferases > 2.1  Transferring one-carbon groups > 2.1.1  Methyltransferases > 2.1.1.200  tRNA (cytidine32/uridine32-2'-O)-methyltransferase
- Transfer RNA biogenesis > Prokaryotic type > tRNA modification factors > Methyltransferases

Genes in model organisms:
- Escherichia coli K-12 MG1655: trmJ
- Pseudomonas aeruginosa PAO1: PA3817

Cross-references:
- COG: COG0565
- GO: 0016427 0016300

References:
- Purta E et al. The yfhQ gene of Escherichia coli encodes a tRNA:Cm32/Um32 methyltransferase. BMC Mol Biol 7:23 (2006) PMID:16848900
